One subsystem of Koduru2022 - Lactococcus lactis subsp. cremoris MG1363 (BioModels MODEL2210190011), a genome-scale metabolic model of Lactococcus lactis: 16 reactions and 22 genes.

reaction | equation | compartment | EC | gene rule | PMID
aromatic amino acid transaminase Trp aKG | 2_Oxoglutarate + L_Tryptophan <=> L_Glutamate + Indolepyruvate | cytosol | 2.6.1.27 | COBRAProtein62 or COBRAProtein64 or COBRAProtein63 | -
L alanine transaminase | 2_Oxoglutarate + L_Alanine <=> L_Glutamate + Pyruvate | cytosol | 2.6.1.2 | COBRAProtein67 | -
aspartate transaminase | 2_Oxoglutarate + L_Aspartate <=> L_Glutamate + Oxaloacetate | cytosol | 2.6.1.1 | COBRAProtein64 | -
glutamine synthetase | ATP + L_Glutamate + Ammonium => ADP + L_Glutamine + H + Phosphate | cytosol | 6.3.1.2 | COBRAProtein262 or COBRAProtein263 | -
asparagine synthase glutamine hydrolysing | L_Aspartate + ATP + L_Glutamine + H2O => AMP + L_Asparagine + L_Glutamate + H + Diphosphate | cytosol | 6.3.5.4 | COBRAProtein91 or COBRAProtein92 | -
L asparaginase | L_Asparagine + H2O => L_Aspartate + Ammonium | cytosol | 3.5.1.1 | COBRAProtein90 | -
argininosuccinate synthase | L_Aspartate + ATP + L_Citrulline => AMP + N omega L Arginino succinate + H + Diphosphate | cytosol | 6.3.4.5 | COBRAProtein84 | -
aspartate carbamoyltransferase | L_Aspartate + Carbamoyl_phosphate => N Carbamoyl L aspartate + H + Phosphate | cytosol | 2.1.3.2 | COBRAProtein99 | -
aspartase racemase | D-Aspartate <=> L_Aspartate | cytosol | 5.1.1.13 | COBRAProtein101 | -
L-aspartate oxidase | L_Aspartate + H2O + O2 => Hydrogen_peroxide + Ammonium + Oxaloacetate | cytosol | 1.4.3.16 | COBRAProtein224 | -
L-aspartate oxidase | L_Aspartate + O2 => Hydrogen_peroxide + H + Iminoaspartate | cytosol | 1.4.3.16 | COBRAProtein224 | -
glutamate decarboxylase | L_Glutamate + H => 4_Aminobutanoate + CO2 | cytosol | 4.1.1.15 | COBRAProtein268 | -
glutamate synthase NADPH | 2_Oxoglutarate + L_Glutamine + H + Nicotinamide adenine dinucleotide phosphate reduced => 2 L_Glutamate + NADP+ | cytosol | 1.4.1.13 | COBRAProtein271 and COBRAProtein272 | -
L-glutamate:NAD+ oxidoreductase (transaminating) | 2_Oxoglutarate + L_Glutamine + H + Nicotinamide adenine dinucleotide reduced => 2 L_Glutamate + NAD+ | cytosol | 1.4.1.14 | COBRAProtein271 and COBRAProtein272 | -
glutaminase | L_Glutamine + H2O => L_Glutamate + Ammonium | cytosol | 3.5.1.2 | (COBRAProtein121 and COBRAProtein122) or COBRAProtein596 or COBRAProtein633 or COBRAProtein146 | -
L alanine dehydrogenase | L_Alanine + H2O + NAD+ => H + Nicotinamide adenine dinucleotide reduced + Ammonium + Pyruvate | cytosol | 1.4.1.1 | COBRAProtein118 | -

Genes: COBRAProtein62, COBRAProtein64, COBRAProtein63, COBRAProtein67, COBRAProtein84, COBRAProtein90, COBRAProtein91, COBRAProtein92, COBRAProtein99, COBRAProtein101, COBRAProtein262, COBRAProtein263, COBRAProtein268, COBRAProtein271, COBRAProtein272, COBRAProtein224, COBRAProtein121, COBRAProtein122, COBRAProtein596, COBRAProtein633, COBRAProtein146, COBRAProtein118

Subsystem: Alanine, aspartate and glutamate metabolism